Curated chemical-gene interactions, Comparative Toxicogenomics Database
Organism: Homo sapiens

The compound results in decreased cleavage of protein:
- F2 (PMID 16194202)

Interactions in context:
- the compound binds to and results in decreased activity of F2 protein (PMID 15155122, 16084352)

Effects on cell and tissue processes:
- the compound affects regulation of ATP metabolic process, in Hep G2 Cells (PMID 25746382)
- [the compound affects regulation of ATP metabolic process] which results in increased abundance of Adenosine Triphosphate, in Hep G2 Cells (PMID 25746382)

Compound: ximelagatran (MeSH C426686)
